MNXR164225: reaction in the MetaNetX namespace

Reaction: UDP (MNXM1102128) + decaprenoxanthin diglucoside (MNXM167614) + H(+) (MNXM1) = UDP-alpha-D-glucose (MNXM1364019) + decaprenoxanthin monoglucoside (MNXM818736)
Mass and charge balanced.
Compounds:
- UDP (MNXM1102128; chebi:58223), C9H11N2O12P2, charge -3, SMILES O=C1C=CN([C@@H]2O[C@H](COP(=O)([O-])OP(=O)([O-])[O-])[C@@H](O)[C@H]2O)C(=O)N1
- decaprenoxanthin diglucoside (MNXM167614; metacycM:CPD-19267), C62H92O12, charge 0, SMILES CC1=CCC(C/C=C(\C)CO[C@@H]2O[C@H](CO)[C@@H](O)[C@H](O)[C@H]2O)C(C)(C)C1/C=C/C(C)=C/C=C/C(C)=C/C=C/C=C(C)/C=C/C=C(C)/C=C/C1C(C)=CCC(C/C=C(\C)CO[C@@H]2O[C@H](CO)[C@@H](O)[C@H](O)[C@H]2O)C1(C)C
- H(+) (MNXM1; mnx:PROTON), H, charge 1, SMILES [H+]
- UDP-alpha-D-glucose (MNXM1364019; chebi:58885), C15H22N2O17P2, charge -2, SMILES O=C1C=CN([C@@H]2O[C@H](COP(=O)([O-])OP(=O)([O-])O[C@H]3O[C@H](CO)[C@@H](O)[C@H](O)[C@H]3O)[C@@H](O)[C@H]2O)C(=O)N1
- decaprenoxanthin monoglucoside (MNXM818736; metacycM:CPD-20671), C56H82O7, charge 0, SMILES CC1=CCC(C/C=C(\C)CO)C(C)(C)C1/C=C/C(C)=C/C=C/C(C)=C/C=C/C=C(C)/C=C/C=C(C)/C=C/C1C(C)=CCC(C/C=C(\C)CO[C@@H]2O[C@H](CO)[C@@H](O)[C@H](O)[C@H]2O)C1(C)C
EC numbers: 2.4.1.M35

The same reaction in each source database:
- MetaCyc RXN-19174: UDP-alpha-D-glucose + decaprenoxanthin monoglucoside => decaprenoxanthin diglucoside + UDP + H+
- ModelSEED rxn47871: UDP-glucose + decaprenoxanthin beta-D-glucoside = UDP + decaprenoxanthin di-(beta-D)-glucoside
